# Signaling by Calsyntenin
Organism: Homo sapiens
Source: CellPhoneDB v5

Ligand -> receptor pairs (+ joins subunits):
CLSTN1 -> NRXN2 (ligand-receptor; PMID 29100073)
CLSTN1 -> NRXN3 (ligand-receptor; PMID 29100073)
CLSTN1 -> NRXN1 (ligand-receptor; PMID 29100073)
CLSTN3 -> NRXN2 (ligand-receptor; PMID 29100073)
CLSTN3 -> NRXN3 (ligand-receptor; PMID 29100073)
CLSTN3 -> NRXN1 (ligand-receptor; PMID 29100073)
CLSTN2 -> NRXN2 (ligand-receptor; PMID 29100073)
CLSTN2 -> NRXN3 (ligand-receptor; PMID 29100073)
CLSTN2 -> NRXN1 (ligand-receptor; PMID 29100073)

Ligand-side genes: CLSTN1 (Calsyntenin-1); CLSTN2 (Calsyntenin-2); CLSTN3 (Calsyntenin-3)
Receptor genes: NRXN1 (Neurexin-1); NRXN2 (Neurexin-2); NRXN3 (Neurexin-3)